(Gal)2 (GlcNAc)4 (LFuc)1 (Man)3 (Neu5Ac)1 (S)1
KEGG glycan G02674

Properties:
* Mass: 2159
* Composition: (Gal)2 (GlcNAc)4 (LFuc)1 (Man)3 (Neu5Ac)1 (S)1
